Regulator: ZNF671 (zinc finger protein 671)
Species: Homo sapiens
Database: CollecTRI2
Regulator class: DNA-binding transcription factor
Content: signed links from curated resources and from text mining of abstracts (ExTRI2); counts in brackets are statements of an increase or a decrease

Activated targets (1):
- CDKN1A (cyclin dependent kinase inhibitor 1A): ExTRI2; PMID 29052525

Repressed targets (10):
- POU5F1 (POU class 5 homeobox 1): ExTRI2; PMID 26320192
- NANOG (Nanog homeobox): ExTRI2; PMID 26320192
- HES1 (hes family bHLH transcription factor 1): ExTRI2; PMID 36436566
- HEY1 (hes related family bHLH transcription factor with YRPW motif 1): ExTRI2; PMID 36436566
- CCND1 (cyclin D1): ExTRI2 (0 up, 2 down); PMID 32158264, 29052525
- MYC (MYC proto-oncogene, bHLH transcription factor): ExTRI2; PMID 29052525
- MAPK6 (mitogen-activated protein kinase 6): ExTRI2 (2 up, 1 down); PMID 37215982
- KIT (KIT proto-oncogene, receptor tyrosine kinase): ExTRI2; PMID 26320192
- NOTCH1 (notch receptor 1): ExTRI2; PMID 36436566
- MMP9 (matrix metallopeptidase 9): ExTRI2; PMID 32158264

Targets with no sign in the literature, given a negative sign by the database's default rules (1):
- CDKN2A (cyclin dependent kinase inhibitor 2A): HTRI; PMID 19340300
